Organism: Homo sapiens

Regulation collected from pathway and interaction resources:
EIF2S2 (Eukaryotic translation initiation factor 2 subunit 2) activates [this gene product] [HINT, Wang; PMID 32680882, 33289941, 37802027]
LRRK2 (Leucine-rich repeat serine/threonine-protein kinase 2) activates [this gene product] [HINT, IntAct, PhosphoSite, SIGNOR, Sparser, iPTMnet; PMID 24725412, 26824392]
Signalling regulators without a cited paper, each activates [this gene product]: EIF1, EIF1AX, EIF5, EIF5B, EIF6, RPS6KB1 [Wang]
MYC (Myc proto-oncogene protein) induces transcription of [this gene product] [DoRothEA-A, HTRI, HTRIdb, RegNetwork, TRED, DoRothEA confidence A; PMID 12695333]
Transcription factors without a cited paper, each regulates transcription of [this gene product]: E2F4 [PAZAR, RegNetwork, TRED, DoRothEA confidence A]
Phosphorylation at Thr136 by LRRK2 [PhosphoSite, SIGNOR, Sparser; PMID 24725412]
Binding partners, no direction known: RPL11 [HINT, Wang; PMID 23636399, 31160784, 32268098, 32680882, 32687489, 35271311, 37992713]; RPS16 [HINT, Wang; PMID 32268098, 32680882, 32744497, 33961781, 35271311, 37020024, 37802027, 37992713]; RPS18 [HINT, Wang; PMID 23636399, 25901680, 25957688, 26155016, 27665925, 28723557, 28732596, 29143818, 29401259, 29875412, 31080011, 31160784, 32268098, 32680882, 32687489, 32744497, 32883864, 32908316, 32995777, 33009412, 33208940, 33289941, 33908345, 35489072, 35732735, 36259929, 36321656, 36951107, 37020024, 37733586, 37802027, 37992713, 38227611, 38287194, 38641729]; RPS29 [HINT, Wang; PMID 26155016, 28732596, 29875412, 31160784, 32680882, 33009412, 33208940, 33289941, 33908345, 35489072, 36259929, 37020024, 37802027, 38227611, 38641729]

Intercellular roles and location: intracellular

Target: RPS15
Identifier: P62841
Protein name: Small ribosomal subunit protein uS19